Complex: Exocyst
Organism: Caenorhabditis elegans
Complex Portal accession: CPX-712

Recruited to sites of active exocytosis and membrane expansion, where it mediates the tethering of secretory vesicles to the plasma membrane in preparation for soluble N-ethylmaleimide-sensitive factor (NSF) attachment protein receptor (SNARE)-mediated membrane fusion. Functions with the small GTPase rab-10 to regulate the membrane trafficking of membranes and dendrite proteins from the Golgi and/or endosomal compartments to plasma membrane during dendrite morphogenesis in multi-dendritic PVD sensory neurons. Acts downstream of the small GTPases ral-1 to regulate hypodermal cell migration. Furthermore, together with rab-10 regulates dendrite morphogenesis and anterior-posterior patterning of the PVD neurons dendritic arbor. The targeting of secretory vesicles to the plasma membrane involves direct interactions of the exocyst with PI(4,5)P2. In addition, a number of small GTP-binding proteins interact with components of the exocyst and regulate the assembly, localization, and function of this complex. Its involvement in membrane trafficking may be regulated by sur-6 a component of the PP2A-SUR-6 phosphatase complex (CPX-712).

Gene Ontology: exocyst (GO:0000145); vesicle tethering involved in exocytosis (GO:0090522); phosphatidylinositol-4,5-bisphosphate binding (GO:0005546)

Components:
- exoc-7 (UniProt P91149)
- sec-15 (Exocyst complex component 6, UniProt Q18286)
- sec-10 (Exocyst complex component 5, UniProt Q18406)
- sec-6 (Exocyst complex component 3, UniProt Q19262)
- sec-3 (Exocyst complex component 1, UniProt Q20678)
- sec-5 (Exocyst complex component 2, UniProt Q22706)
- exoc-8 (UniProt Q95Q35)
- sec-8 (Exocyst complex component 4, UniProt Q9XWS2)

Evidence: biological system reconstruction evidence based on inference from background scientific knowledge used in manual assertion (ECO:0005547)
References: PMID 26394140, PMID 26633194, PMID 24192838, PMID 17989692, PMID 22389680, PMID 26240175